# D-Fructose 6-phosphate
KEGG compound C00085
Also called: D-Fructose 6-phosphoric acid; Neuberg ester

## Properties
- Formula: C6H13O9P
- Exact mass: 260.0297
- Mol weight: 260.14

## Reactions
- ATP + D-Fructose 6-phosphate <=> ADP + D-Fructose 1,6-bisphosphate (R00756, EC 2.7.1.11)
- D-Mannitol 1-phosphate + NAD+ <=> D-Fructose 6-phosphate + NADH + H+ (R00758, EC 1.1.1.17)
- ATP + D-Fructose <=> ADP + D-Fructose 6-phosphate (R00760, EC 2.7.1.1, 2.7.1.4)
- D-Fructose 6-phosphate + Orthophosphate <=> Acetyl phosphate + D-Erythrose 4-phosphate + H2O (R00761, EC 4.1.2.22)
- D-Fructose 1,6-bisphosphate + H2O <=> D-Fructose 6-phosphate + Orthophosphate (R00762, EC 3.1.3.11)
- beta-D-Fructose 2,6-bisphosphate + H2O <=> D-Fructose 6-phosphate + Orthophosphate (R00763, EC 3.1.3.46)
- Diphosphate + D-Fructose 6-phosphate <=> Orthophosphate + D-Fructose 1,6-bisphosphate (R00764, EC 2.7.1.90)
- D-Glucosamine 6-phosphate + H2O <=> D-Fructose 6-phosphate + Ammonia (R00765, EC 3.5.99.6)
- UDP-glucose + D-Fructose 6-phosphate <=> UDP + Sucrose 6'-phosphate (R00766, EC 2.4.1.14)
- CTP + D-Fructose 6-phosphate <=> CDP + D-Fructose 1,6-bisphosphate (R00767, EC 2.7.1.11)
- L-Glutamine + D-Fructose 6-phosphate <=> L-Glutamate + D-Glucosamine 6-phosphate (R00768, EC 2.6.1.16)
- UTP + D-Fructose 6-phosphate <=> UDP + D-Fructose 1,6-bisphosphate (R00769, EC 2.7.1.11)
- ITP + D-Fructose 6-phosphate <=> IDP + D-Fructose 1,6-bisphosphate (R00770, EC 2.7.1.11)
- D-Glucose 6-phosphate <=> D-Fructose 6-phosphate (R00771, EC 5.3.1.9)
- D-Mannose 6-phosphate <=> D-Fructose 6-phosphate (R00772, EC 5.3.1.8)
- ITP + D-Fructose <=> IDP + D-Fructose 6-phosphate (R00876, EC 2.7.1.1)
- D-Fructose 6-phosphate + D-Glyceraldehyde 3-phosphate <=> D-Erythrose 4-phosphate + D-Xylulose 5-phosphate (R01067, EC 2.2.1.1)
- dATP + D-Fructose <=> dADP + D-Fructose 6-phosphate (R01140, EC 2.7.1.1)
- D-arabino-Hex-3-ulose 6-phosphate <=> D-Fructose 6-phosphate (R05339, EC 5.3.1.27)
- ADP + D-Fructose 6-phosphate <=> AMP + D-Fructose 1,6-bisphosphate (R05805, EC 2.7.1.146)
- UDP-D-glucose + D-Fructose 6-phosphate <=> UDP + Sucrose 6'-phosphate (R06073, EC 2.4.1.14)
- Sorbitol 6-phosphate + NAD+ <=> D-Fructose 6-phosphate + NADH + H+ (R07133, EC 1.1.1.140)
- Acyl phosphate + D-Fructose <=> Carboxylate + D-Fructose 6-phosphate (R08406, EC 2.7.1.61)
- Sedoheptulose 7-phosphate + D-Glyceraldehyde 3-phosphate <=> D-Erythrose 4-phosphate + D-Fructose 6-phosphate (R08575, EC 2.2.1.2)
- GDP-mannose + D-Fructose 6-phosphate <=> GDP + beta-D-Fructofuranosyl-alpha-D-mannopyranoside 6F-phosphate (R08947, EC 2.4.1.246)
- D-Allulose 6-phosphate <=> D-Fructose 6-phosphate (R09031, EC 5.1.3.-)
- D-Tagatose 6-phosphate <=> D-Fructose 6-phosphate (R11623, EC 5.1.3.40)
- alpha-D-Glucose 6-phosphate <=> D-Fructose 6-phosphate (R13199, EC 5.3.1.9)
- ATP + D-Fructose 6-phosphate <=> ADP + beta-D-Fructose 2,6-bisphosphate (R13202, EC 2.7.1.105)

## Pathways
- Glycolysis / Gluconeogenesis (map00010)
- Pentose phosphate pathway (map00030)
- Fructose and mannose metabolism (map00051)
- Galactose metabolism (map00052)
- Starch and sucrose metabolism (map00500)
- Amino sugar and nucleotide sugar metabolism (map00520)
- Methane metabolism (map00680)
- Carbon fixation in photosynthetic organisms (map00710)
- Biosynthesis of various other secondary metabolites (map00997)
- Biosynthesis of various antibiotics (map00998)
- Biosynthesis of plant secondary metabolites (map01060)
- Biosynthesis of phenylpropanoids (map01061)
- Biosynthesis of terpenoids and steroids (map01062)
- Biosynthesis of alkaloids derived from shikimate pathway (map01063)
- Biosynthesis of alkaloids derived from ornithine, lysine and nicotinic acid (map01064)
- Biosynthesis of alkaloids derived from histidine and purine (map01065)
- Biosynthesis of alkaloids derived from terpenoid and polyketide (map01066)
- Biosynthesis of plant hormones (map01070)
- Metabolic pathways (map01100)
- Biosynthesis of secondary metabolites (map01110)
- Microbial metabolism in diverse environments (map01120)
- Carbon metabolism (map01200)
- Biosynthesis of amino acids (map01230)
- Biosynthesis of cofactors (map01240)
- Biosynthesis of nucleotide sugars (map01250)
- AMPK signaling pathway (map04152)
- Glucagon signaling pathway (map04922)
- Insulin resistance (map04931)
- Central carbon metabolism in cancer (map05230)
- Diabetic cardiomyopathy (map05415)

## Modules
- Glycolysis (Embden-Meyerhof pathway), glucose => pyruvate (M00001)
- Gluconeogenesis, oxaloacetate => fructose-6P (M00003)
- Pentose phosphate pathway (Pentose phosphate cycle) (M00004)
- Pentose phosphate pathway, non-oxidative phase, fructose-6P => ribose-5P (M00007)
- Ascorbate biosynthesis, plants, fructose-6P => ascorbate (M00114)
- Reductive pentose phosphate cycle (Calvin cycle) (M00165)
- Formaldehyde assimilation, xylulose monophosphate pathway (M00344)
- Formaldehyde assimilation, ribulose monophosphate pathway (M00345)
- Pentose phosphate pathway, archaea, fructose-6P => ribose-5P (M00580)
- UDP-GlcNAc biosynthesis, eukaryotes, Fru-6P => UDP-GlcNAc (M00892)
- UDP-GlcNAc biosynthesis, prokaryotes, Fru-6P => UDP-GlcNAc (M00909)
- UDP-MurNAc biosynthesis, Fru-6P => UDP-MurNAc (M00995)
- GDP-Man biosynthesis, Fru-6P => GDP-Man (M01000)
- UDP-GalNAc biosynthesis, Fru-6P => UDP-GalNAc (M01002)
- GDP-D-Rha4N biosynthesis, Fru-6P => GDP-D-Rha4N (M01006)

## Cross-references
- CAS: 643-13-0
- PubChem: 3385
- ChEBI: 15946 61553
- KNApSAcK: C00007305
- PDB-CCD: F6P[PDBj] P6P[PDBj]
- J-GLOBAL: J92.807K
